EC 2.3.2.13: protein-glutamine gamma-glutamyltransferase (BRENDA) (part 7 of 15)
Reaction: protein glutamine + alkylamine = protein N5-alkylglutamine + NH3

Pardin, C.; Roy, I.; Lubell, W.D.; Keillor, J.W. Reversible and competitive cinnamoyl triazole inhibitors of tissue transglutaminase (2008), Chem. Biol. Drug Des., 72, 189-196.
Organisms: Cavia cutleri
Protein: TGM2 (P08587)
Substrates and products: Cbz-L-Glu(gamma-p-nitrophenyl ester)-Gly + ? -> ?
Inhibitors (-): (E)-1-(1-(2-nitrobenzyl)-1H-1,2,3-triazol-4-yl)-3-(4-nitrophenyl)prop-2-en-1-one; (E)-1-(1-(3-nitrobenzyl)-1H-1,2,3-triazol-4-yl)-3-(4-nitrophenyl)prop-2-en-1-one; (E)-1-(1-(4-nitrobenzyl)-1H-1,2,3-triazol-4-yl)-3-(4-nitrophenyl)prop-2-en-1-one; (E)-1-(1-(cyclohexylmethyl)-1H-1,2,3-triazol-4-yl)-3-(4-nitrophenyl)prop-2-en-1-one; (E)-1-(1-benzyl-1H-1,2,3-triazol-4-yl)-3-(4-nitrophenyl)prop-2-en-1-one
IC50: 0.0021 mM for (E)-1-(1-(4-nitrobenzyl)-1H-1,2,3-triazol-4-yl)-3-(4-nitrophenyl)prop-2-en-1-one (25°C, pH 7.0); 0.0043 mM for (E)-1-(1-benzyl-1H-1,2,3-triazol-4-yl)-3-(4-nitrophenyl)prop-2-en-1-one (25°C, pH 7.0); 0.0094 mM for (E)-1-(1-(3-nitrobenzyl)-1H-1,2,3-triazol-4-yl)-3-(4-nitrophenyl)prop-2-en-1-one (25°C, pH 7.0); 0.0107 mM for (E)-1-(1-(2-nitrobenzyl)-1H-1,2,3-triazol-4-yl)-3-(4-nitrophenyl)prop-2-en-1-one (25°C, pH 7.0); 0.011 mM for (E)-1-(1-(cyclohexylmethyl)-1H-1,2,3-triazol-4-yl)-3-(4-nitrophenyl)prop-2-en-1-one (25°C, pH 7.0)
Cloning: expression in Escherichia coli, with N-terminal His-tag

Kiraly, R.; Csosz, E.; Kurtan, T.; Antus, S.; Szigeti, K.; Simon-Vecsei, Z.; Korponay-Szabo, I.R.; Keresztessy, Z.; Fesues, L. Functional significance of five noncanonical Ca2+-binding sites of human transglutaminase 2 characterized by site-directed mutagenesis (2009), FEBS J., 276, 7083-7096.
Organisms: Homo sapiens
Metals and ions: Ca2+ wild-type binds 6 Ca2+ per monomer. GTPase activity is inhibited by Ca2+
Variants: C277S mutation of active site. Mutant still binds 6 Ca2+; D151N/E153Q/E154Q/E155Q/E158Q mutation of calcium binding site, does not cause major structural alterations. Mutant binds less than 6 Ca2+ and is deficient in transglutaminase activity. GTPase activity is activated by presence of Ca2+; D306N/N308S/N310S mutation of calcium binding site, does not cause major structural alterations. Mutant binds less than 6 Ca2+ and is deficient in transglutaminase activity; D434N/E435Q/E437N mutation of calcium binding site, does not cause major structural alterations. Mutant binds less than 6 Ca2+ and is deficient in transglutaminase activity. GTPase activity is activated by presence of Ca2+; E396Q/N398S/D400N mutation of calcium binding site, does not cause major structural alterations. Mutant binds less than 6 Ca2+ and is deficient in transglutaminase activity; E447Q/E451Q/E452Q/E454Q mutation of calcium binding site, does not cause major structural alterations. Mutant binds less than 6 Ca2+ and is deficient in transglutaminase activity; N229S/N231S/D232N/D233N mutation of calcium binding site, does not cause major structural alterations. Mutant binds less than 6 Ca2+ and is deficient in transglutaminase activity
Application: medicine TG2 is the major autoantigen in celiac disease, and testing the reactivity of mutants with autoantibodies from celiac disease patients reveals that calcium binding site S4, i.e. residues Y149 to Y159, strongly determines antigenicity

Hodrea, J.; Demeny, M.A.; Majai, G.; Sarang, Z.; Korponay-Szabo, I.R.; Fesues, L. Transglutaminase 2 is expressed and active on the surface of human monocyte-derived dendritic cells and macrophages (2010), Immunol. Lett., 130, 74-81.
Organisms: Homo sapiens
Protein: TGM2 (P21980)
Function: physiological function (presence of bacterial lipopolysaccharide increases the level of TG2 on the surface of maturing dendritic cells)
Localisation: cell surface
Source tissue: dendritic cell (monocyte-derived, presence of large amounts of TG2 on cell surface); macrophage (monocyte-derived, presence of large amounts of TG2 on cell surface); tunica propria (presence of TG2 on cell surface in bowel tissue sections from both normal and celiac subjects)

Clare, D.A.; Gharst, G.; Maleki, S.J.; Sanders, T.H. Effects of transglutaminase catalysis on the functional and immunoglobulin binding properties of peanut flour dispersions containing casein (2008), J. Agric. Food Chem., 56, 10913-10921.
Organisms: Streptomyces mobaraensis
Application: nutrition (the functionality of light roasted peanut flour dispersions containing supplemental casein is altered after polymerization with microbial transglutaminase. The formation of high molecular weight covalent cross-links is observed. The gelling temperature of TGase-treated peanut flour dispersions containing 2.5% casein is significantly raised compared to the nontreated peanut flour-casein control solutions. The gel strength and water holding capacity of cross-linked peanut flour-casein test samples containing 5% casein is increased, while the yield stress and apparent viscosity are lowered compared to control dispersions. Casein is an effective cosubstrate with peanut flour for creating TGase-modified peanut flour-casein dispersions for use as a novel high protein food ingredient)

Agyare, K.K.; Damodaran, S. pH-stability and thermal properties of microbial transglutaminase-treated whey protein isolate (2010), J. Agric. Food Chem., 58, 1946-1953.
Organisms: Streptomyces mobaraensis
Application: nutrition (MTGase treatment significantly increases the denaturation temperature of beta-lactoglobulin in whey protein isolate, from 71.84°C in the untreated sample to 78.50°C after 30 h of incubation with MTGase. Increase in ´denaturation temperature is primarily due to covalent cross-linking and not due to an increase in nonpolar interactions within the protein. The surface hydrophobicity of the protein decreases upon cross-linking, due to occlusion of the hydrophobic cavities to the fluorescent probes. The cross-linked protein exhibits a U-shaped pH-stability profile with maximumturbidity at pH 4.0-4.5)

Satpathy, M.; Shao, M.; Emerson, R.; Donner, D.B.; Matei, D. Tissue transglutaminase regulates matrix metalloproteinase-2 in ovarian cancer by modulating cAMP-response element-binding protein activity (2009), J. Biol. Chem., 284, 15390-15399.
Organisms: Homo sapiens
Inhibitors (-): KCC009 (dihydroisoxazole TG2 inhibitor)
Function: physiological function (TG2 regulates the expression and function of matrix metalloproteinase MMP-2. TG2 knockdown down-regulates MMP-2 protein and mRNA expression in SKOV-3, IGROV-1, MDA-MB-436, and PC-3 cancer cells. TG2 knockdown or inhibition of TG2 activity using KCC009 decreases MMP-2 gelatinase activity in cancer cells. MMP-2 expression and function are regulated by TG2 at transcriptional level. Binding of CREB to the MMP-2 promoter is diminished in cells that express decreased TG2 levels. TG2 knockdown decreases CREB phosphorylation, and CREB knockdown decreases MMP-2 expression. The effect of TG2 on CREB activity and MMP-2 transcription is mediated by TG2-dependent degradation of protein phosphatase PP2A-alpha. PP2A-alpha complexes with and is targeted for degradation by TG2)
Source tissue: A-2780 cell; IGROV-1 cell; MDA-MB-436 cell; OV-90 cell; PC-3 cell; SKOV-3 cell

Zhang, Z.; Xing, J.; Ma, L.; Gong, R.; Chin, Y.E.; Zhuang, S. Transglutaminase-1 regulates renal epithelial cell proliferation through activation of Stat-3 (2009), J. Biol. Chem., 284, 3345-3353.
Organisms: Mus musculus
Protein: Tgm1 (Q9JLF6)
Inhibitors (-): Monodansylcadaverine (treatment of proximal renal tublule cells with inhibitor monodansylcadaverine or siRNA results in decreased proliferation accompanied by activation of signal transducer and activator of transcription, Akt and Stat-3. Treatment with monodansylcadaverine or TGase-1 siRNA decreases Stat-3 but not Akt phosphorylation. TGase-1 interacts with Janus-activated kinase JAK2, and this interaction is inhibited by monodansylcadaverine)
Function: physiological function (treatment of proximal renal tublule cells with inhibitor monodansylcadaverine or siRNA results in decreased proliferation accompanied by activation of signal transducer and activator of transcription, Akt and Stat-3. Treatment with monodansylcadaverine or TGase-1 siRNA decreases Stat-3 but not Akt phosphorylation. Janus-activated kinase JAK2 mediates phosphorylation of Stat-3, and knockdown of either JAK2 or Stat-3 by siRNA decreases cell proliferation. Inhibition of TGase-1 decreases phosphorylation of Stat-3 but not JAK2. JAK2 is indispensable for TGase-1 to induce Stat-3 phosphorylation and TGase-1 potentiates JAK2-induced Stat-3 phosphorylation. Inhibition of TGase-1 and the JAK2-Stat-3 signaling pathway decreases the transcriptional activity of Stat-3 and expression of the Stat-3-targeted genes, cyclin D1 and cyclin E. TGase-1 interacts with JAK2, and this interaction is inhibited by monodansylcadaverine)
Source tissue: renal proximal tubule (cells express isoform TGase-1, but not TGase-2, -5, and -7)

Yi, S.J.; Groffen, J.; Heisterkamp, N. Transglutaminase 2 regulates the GTPase-activating activity of Bcr (2009), J. Biol. Chem., 284, 35645-35651.
Organisms: Homo sapiens
Function: physiological function (TG2 binds to the Rac-binding pocket in the GTPase-activating domains of regulator proteins Bcr and Abr, blocks Bcr activity and, through this mechanism, increases levels of active GTP-bound Rac and EGF-stimulated membraneruffling. Bcr exhibits preferential binding to the non-compacted conformation of TG2, in which its catalytic domain is exposed, but transamidation is not needed for the interaction)
Variants: C277S (mutation in active site)

Zeugolis, D.I.; Panengad, P.P.; Yew, E.S.; Sheppard, C.; Phan, T.T.; Raghunath, M. An in situ and in vitro investigation for the transglutaminase potential in tissue engineering (2010), J. Biomed. Mater. Res. A, 92, 1310-1320.
Organisms: Homo sapiens
Inhibitors (-): BOC-DON-QIV-OMe (0.1 mM and 1 mM for normal skin and keloid scar, respectively); cystamine dihydrochloride (1 mM and 10 mM for normal skin and keloid scar, respectively); iodoacetamide (0.1 mM and 1 mM for normal skin and keloid scar, respectively)
Function: physiological function (TGase 2 has a role as a biological glue to consolidate various micro-structural components of tissues and biomaterials)
Source tissue: colon (muscularis mucosae); dermis (TGase activity in the basement membrane region); duodenum (muscularis mucosae); muscularis externa (of the small bowel); muscularis mucosa (of duodenum and colon); skin (epidermal TGase activity is observed in stratum granulosum); stratum granulosum

Plagmann, I.; Chalaris, A.; Kruglov, A.A.; Nedospasov, S.; Rosenstiel, P.; Rose-John, S.; Scheller, J. Transglutaminase-catalyzed covalent multimerization of Camelidae anti-human TNF single domain antibodies improves neutralizing activity (2009), J. Biotechnol., 142, 170-178.
Organisms: Streptomyces mobaraensis
Substrates and products: posttranslational dimerization and multimerization of Camelidae anti-human TNF single domain antibodies in vitro catalyzed by microbial transglutaminases. Ribonuclease S-tag-peptide acts as a peptidyl substrate in covalent protein cross-linking reactions catalyzed by MTG. C-terminally fusion of the S-tag sequence to the anti-hTNF-variable heavy chain-domain results in fusion proteins that are efficiently dimerized and multimerized by MTG whereas anti-hTNF-variable heavy chain domain is not susceptible to protein crosslinking
Names used: microbial transglutaminase; MTG

Tseng, H.C.; Lin, H.J.; Sudhakar Gandhi, P.S.; Wang, C.Y.; Chen, Y.H. Purification and identification of transglutaminase from mouse coagulating gland and its cross-linking activity among seminal vesicle secretion proteins (2008), J. Chromatogr. B, 876, 198-202.
Organisms: Mus musculus
Protein: Tgm4 (Q8BZH1)
Substrates and products: mouse seminal proteins of molecular weight below 14 kDa are nnot substrate for cross-linking; SVS I + ? -> ? (major monomeric protein from mouse seminal secretions; product: protein is cross-linked by isoform TG4. Both SVS I and SVS III are good substrates, but less active than SVS II); SVS II + ? -> ? (major monomeric protein from mouse seminal secretions; product: protein is cross-linked by isoform TG4. Both SVS I and SVS III are good substrates, but less active than SVS II); SVS III + ? -> ? (major monomeric protein from mouse seminal secretions; product: protein is cross-linked by isoform TG4. Both SVS I and SVS III are good substrates, but less active than SVS II)
Localisation: extracellular
Source tissue: coagulating gland
Subunits: x * 75000, SDS-PAGE
Molecular weight: 75000 Da (x * 75000, SDS-PAGE)
Names used: TG4

Pietroni, V.; Di Giorgi, S.; Paradisi, A.; Ahvazi, B.; Candi, E.; Melino, G. Inactive and highly active, proteolytically processed transglutaminase-5 in epithelial cells (2008), J. Invest. Dermatol., 128, 2760-2766.
Organisms: Homo sapiens
Post-translational modification: proteolytic modification (proteolytical processing of the 82000 Da full length protein to an N-terminal active 53000 Da fragment and a 28000 Da C-terminal regulatory domain. The full length enzyme shows low activity, while the 53000 Da form is highly active)
Subunits: x * 82000, full length protein, x * 53000 + x * 28000, proteolytically processed N-terminal active fragment and C-terminal regulatory domain, respectively
Molecular weight: 28000 Da (x * 82000, full length protein, x * 53000 + x * 28000, proteolytically processed N-terminal active fragment and C-terminal regulatory domain, respectively); 53000 Da (x * 82000, full length protein, x * 53000 + x * 28000, proteolytically processed N-terminal active fragment and C-terminal regulatory domain, respectively); 82000 Da (x * 82000, full length protein, x * 53000 + x * 28000, proteolytically processed N-terminal active fragment and C-terminal regulatory domain, respectively)
Cloning: transfection of HaCat cell and HEK-293 cell
Names used: TG5

Csosz, E.; Bagossi, P.; Nagy, Z.; Dosztanyi, Z.; Simon, I.; Fesus, L. Substrate preference of transglutaminase 2 revealed by logistic regression analysis and intrinsic disorder examination (2008), J. Mol. Biol., 383, 390-402.
Organisms: Homo sapiens
Protein: isoform TG2
Substrates and products: exendin 4 + 5-biotinamidopentylamine -> ? (product: modification at residues K12 and K27 of exendin 4); enzyme preferably uses those glutamine and lysine residues that are in intrinsically disordered regions. To explain the complex physicochemical interaction between TG2 and its substrates spatial features must be considered as well; neuropeptide Y + 5-biotinamidopentylamine -> ? (product: modification at residue Q34 of neuropeptide Y); orexin B + 5-biotinamidopentylamine -> ? (product: modification at residues Q8 and Q12 of orexin B)

Pardin, C.; Pelletier, J.N.; Lubell, W.D.; Keillor, J.W. Cinnamoyl inhibitors of tissue transglutaminase (2008), J. Org. Chem., 73, 5766-5775.
Organisms: Cavia porcellus
Substrates and products: N-Cbz-Glu(gamma-p-nitrophenyl ester)Gly + ? -> ?
Inhibitors (-): (2E)-3-(4-nitrophenyl)-1-(pyridin-3-yl)prop-2-en-1-one (reversible, competitive with the acyl donor substrate); 1-[(2E)-3-(4-nitrophenyl)prop-2-enoyl]-3H-[1,2,3]triazolo[4,5-b]pyridin-1-ium-3-olate (reversible, competitive with the acyl donor substrate); 3-[(2E)-3-(3-nitrophenyl)prop-2-enoyl]-1H-benzotriazol-3-ium-1-olate (reversible, competitive with the acyl donor substrate); fluorenylmethyl [4-[(1E)-3-(1H-benzotriazol-1-yl)-3-oxoprop-1-en-1-yl]phenyl]carbamate (reversible, competitive with the acyl donor substrate); methyl 4-[(1E)-3-(1H-benzotriazol-1-yl)-3-oxoprop-1-en-1-yl]benzoate (reversible, competitive with the acyl donor substrate); N-[4-[(1E)-3-oxo-3-(pyridin-3-yl)prop-1-en-1-yl]phenyl]acetamide (reversible, competitive with the acyl donor substrate); tert-butyl [4-[(1E)-3-(1H-benzotriazol-1-yl)-3-oxoprop-1-en-1-yl]phenyl]carbamate (reversible, competitive with the acyl donor substrate)
IC50: 0.018 mM for tert-butyl [4-[(1E)-3-(1H-benzotriazol-1-yl)-3-oxoprop-1-en-1-yl]phenyl]carbamate (pH 7.0, 25); 0.021 mM for (2E)-3-(4-nitrophenyl)-1-(pyridin-3-yl)prop-2-en-1-one (pH 7.0, 25); 0.024 mM for 3-[(2E)-3-(3-nitrophenyl)prop-2-enoyl]-1H-benzotriazol-3-ium-1-olate (pH 7.0, 25); 0.025 mM for fluorenylmethyl [4-[(1E)-3-(1H-benzotriazol-1-yl)-3-oxoprop-1-en-1-yl]phenyl]carbamate (pH 7.0, 25); 0.027 mM for methyl 4-[(1E)-3-(1H-benzotriazol-1-yl)-3-oxoprop-1-en-1-yl]benzoate (pH 7.0, 25); 0.028 mM for N-[4-[(1E)-3-oxo-3-(pyridin-3-yl)prop-1-en-1-yl]phenyl]acetamide (pH 7.0, 25); 0.033 mM for 1-[(2E)-3-(4-nitrophenyl)prop-2-enoyl]-3H-[1,2,3]triazolo[4,5-b]pyridin-1-ium-3-olate (pH 7.0, 25)
Source tissue: liver

Jang, G.Y.; Jeon, J.H.; Cho, S.Y.; Shin, D.M.; Kim, C.W.; Jeong, E.M.; Bae, H.C.; Kim, T.W.; Lee, S.H.; Choi, Y.; Lee, D.S.; Park, S.C.; Kim, I.G. Transglutaminase 2 suppresses apoptosis by modulating caspase 3 and NF-kappaB activity in hypoxic tumor cells (2010), Oncogene, 29, 356-367.
Organisms: Homo sapiens
Function: physiological function (hypoxia induces TG2 expression through an HIF-1 dependent pathway and concurrently activates intracellular TG2. The hypoxiccells overexpressing TG2 show resistance to apoptosis. Hypoxic cells treated with either TG2 inhibitor or small interfering RNA become sensitive to apoptosis. Activation of TG2 in response to hypoxic stress inhibits caspase-3 activity by forming crosslinked multimer, resulting in insoluble aggregates. TG2 also activates nuclear factor kappaB pathway after hypoxic stress, and thereby induces the expression of cellular inhibitor of apoptosis 2)
Expression: up-regulated (hypoxia induces TG2 expression through an HIF-1 dependent pathway and concurrently activates intracellular TG2)
Cloning: expression in SH-SY5Y, SK-N-SH, A172, U373MG, HeLa, MCF7 and HEK293 cells

Kamiya, N.; Abe, H.; Goto, M.; Tsuji, Y.; Jikuya, H. Fluorescent substrates for covalent protein labeling catalyzed by microbial transglutaminase (2009), Org. Biomol. Chem., 7, 3407-3412.
Organisms: Streptomyces mobaraensis
Protein: P81453
Substrates and products: fluorescein-4-isothiocyanate-beta-AQG + NK6-AP -> fluorescein-4-isothiocyanate-labeled NK6-AP + ? (NK6-AP, recombinant Escherichia coli alkaline phosphatase with a N-terminal fused acyl-acceptor substrate peptide tag MKHKGS); fluorescein-4-isothiocyanate-epsilon-aminocaproate-QG + NK6-AP -> fluorescein-4-isothiocyanate-labeled NK6-AP + ? (NK6-AP, recombinant Escherichia coli alkaline phosphatase with a N-terminal fused acyl-acceptor substrate peptide tag MKHKGS); MTG can accept diverse fluorophores such asdansyl, fluorescein, and rhodamine derivatives in place of the benzyloxycarbonyl moiety when linked via a beta-alanine or epsilon-aminocaproic acid linker; sulforhodamine-beta-AQG + NK6-AP -> sulforhodamine-labeled NK6-AP + ? (NK6-AP, recombinant Escherichia coli alkaline phosphatase with a N-terminal fused acyl-acceptor substrate peptide tag MKHKGS)

Tagami, U.; Shimba, N.; Nakamura, M.; Yokoyama, K.; Suzuki, E.; Hirokawa, T. Substrate specificity of microbial transglutaminase as revealed by three-dimensional docking simulation and mutagenesis (2009), Protein Eng. Des. Sel., 22, 747-752.
Organisms: Streptomyces mobaraensis
Protein: P81453
Substrates and products: N-carbobenzoxy-L-glutaminyl-glycine + ovalbumin -> ?
Variants: C64A (complete loss of activity); C64A (0.4% residual activity); D255A (complete loss of activity); D255A (0.2% residual activity); D304A (41.1% residual activity); E300A (54.7% residual activity); F254A (complete loss of activity); F305A (18.6% residual activity); G63A (complete loss of activity); H274A (9.3% residual activity); H277A (complete loss of activity); I240A (68.3% residual activity); L285A (36.8% residual activity); N253A (complete loss of activity); N253A (1.1% residual activity); N276A (1.7% residual activity); R26A (18% residual activity); V252A (6.0% residual activity); V65A (10.2% residual activity); Y256A (complete loss of activity); Y256A (1.9% residual activity); Y278A (3.9% residual activity); Y62A (complete loss of activity); Y75A (5.3% residual activity)
Crystal structure: docking model of MTG binding to substrate N-carbobenzoxy-L-glutaminyl-glycine. Substrate is stretched along the MTG active site cleft with hydrophobic and/or aromatic residues interacting directly with the substrate. An oxyanion binding site for TGase activity may be constructed from the amide groups of Cys64 and/or Val65

Lai, T.S.; Davies, C.; Greenberg, C.S. Human tissue transglutaminase is inhibited by pharmacologic and chemical acetylation (2010), Protein Sci., 19, 229-235.
Organisms: Homo sapiens
Protein: TGM2 (P21980) (isoform TG2)
Post-translational modification: acetylation by sulfosuccinimidyl acetate or aspirin results in a loss of 90% of crosslinking activity. Residues critical for modification are K444, K468, and K663

Sobieszczuk-Nowicka, E.; Krzeslowska, M.; Legocka, J. Transglutaminases and their substrates in kinetin-stimulated etioplast-to-chloroplast transformation in cucumber cotyledons (2008), Protoplasma, 233, 187-194.
Organisms: Cucumis sativus
Expression: up-regulated (protein expression is regulated by kinetin. Enzyme activity of kinetin-treated samples increases very strongly at 6 h, to about 128% and 60% of that of the kinetin sample at 0 h and the control at 6 h, respectively)
Localisation: chloroplast (positive correlation between enzyme level and activity. Enzyme is mainly localized to pro-thylakoids and appressed grana thylakoids); etioplast (positive correlation between enzyme level and activity)

Watanabe, K.; Tsunoda, K.; Itoh, M.; Fukui, M.; Mori, H.; Hitomi, K. Transglutaminase 2 and Factor XIII catalyze distinct substrates in differentiating osteoblastic cell line: utility of highly reactive substrate peptides (2013), Amino Acids, 44, 209-214.
Organisms: Mus musculus
Substrates and products: the enzyme uses pepT26-bound gamma-glutamine, vimentin-bound gamma-glutamine, actin-bound gamma-glutamine, heat shock protein 71-bound gamma-glutamine, heat shock protein 90-bound gamma-glutamine, beta-actin-like protein 2-bound gamma-glutamine, serpin H1-bound gamma-glutamine, heat shock protein 60-bound gamma-glutamine, lysozyme C1-bound gamma-glutamine, endoplasmin-bound gamma-glutamine, collagen alpha-1(III) chain-bound gamma-glutamine, elongation factor 1-alpha1-bound gamma-glutamine as substrates
Source tissue: MC3T3-E1 cell
Subunits: x * 76000, SDS-PAGE
Molecular weight: 76000 Da (x * 76000, SDS-PAGE)
Names used: TG2; TGase; transglutaminase 2

Facchiano, F.; DArcangelo, D.; Lentini, A.; Rossi, S.; Senatore, C.; Pannellini, T.; Tabolacci, C.; Facchiano, A.M.; Facchiano, A.; Beninati, S. Tissue transglutaminase activity protects from cutaneous melanoma metastatic dissemination: an in vivo study (2013), Amino Acids, 44, 53-61.
Organisms: Homo sapiens, Mus musculus
Substrates and products: 10-kDa heat shock protein-bound gamma-glutamine + methylamine -> 10-kDa heat shock protein N5-methylglutamine + NH3 [Homo sapiens]; 60-kDa heat shock protein-bound gamma-glutamine + methylamine -> 60-kDa heat shock protein N5-methylglutamine + NH3 [Homo sapiens]; actin-bound gamma-glutamine + methylamine -> actin N5-methylglutamine + NH3 [Homo sapiens]; alpha-actin-bound gamma-glutamine + methylamine -> alpha-actin N5-methylglutamine + NH3 [Homo sapiens]; clathrin heavy chain-bound gamma-glutamine + methylamine -> clathrin heavy chain N5-methylglutamine + NH3 [Homo sapiens]; cytoskeletal 1 keratin type II-bound gamma-glutamine + methylamine -> cytoskeletal 1 keratin type II N5-methylglutamine + NH3 [Homo sapiens]; cytoskeletal 2 epidermal keratin type II-bound gamma-glutamine + methylamine -> cytoskeletal 2 epidermal keratin type II N5-methylglutamine + NH3 [Homo sapiens]; cytoskeletal 5 keratin type II-bound gamma-glutamine + methylamine -> cytoskeletal 5 keratin type II N5-methylglutamine + NH3 [Homo sapiens]; cytoskeletal 6A keratin type II-bound gamma-glutamine + methylamine -> cytoskeletal 6A keratin type II N5-methylglutamine + NH3 [Homo sapiens]; filamin A-bound gamma-glutamine + methylamine -> filamin A N5-methylglutamine + NH3 [Homo sapiens]; galectin-3-bound gamma-glutamine + methylamine -> galectin-3 N5-methylglutamine + NH3 [Homo sapiens]; H2A histone type 1-bound gamma-glutamine + methylamine -> H2A histone type 1 N5-methylglutamine + NH3 [Homo sapiens]; H2B histone type 1-bound gamma-glutamine + methylamine -> H2B histone type 1 N5-methylglutamine + NH3 [Homo sapiens]; H4 histone -bound gamma-glutamine + methylamine -> H4 histone N5-methylglutamine + NH3 [Homo sapiens]; nucleophosmin-bound gamma-glutamine + methylamine -> nucleophosmin N5-methylglutamine + NH3 [Homo sapiens]; protein-bound gamma-glutamine + methylamine -> protein N5-methylglutamine + NH3 [Mus musculus]; spectrin alpha-bound gamma-glutamine + methylamine -> spectrin alpha N5-methylglutamine + NH3 [Homo sapiens]; vimentin-bound gamma-glutamine + methylamine -> vimentin N5-methylglutamine + NH3 [Homo sapiens]
Function: physiological function (tissue transglutaminase activity protects from cutaneous melanoma metastatic dissemination. The number of melanoma lung foci is more markedly reduced by enzyme overexpression than the metastatic size) [Mus musculus, Homo sapiens]
Expression: down-regulated (enzyme expression is significantly lower in melanoma cells than in control keratinocytes) [Mus musculus, Homo sapiens]
Source tissue: B16-F10 cell [Mus musculus]; HaCaT cell [Homo sapiens]; SK-MEL-28 cell [Homo sapiens]
Subunits: x * 89000, SDS-PAGE [Mus musculus]
Molecular weight: 89000 Da (x * 89000, SDS-PAGE) [Mus musculus]
Names used: TG-2 [Mus musculus, Homo sapiens]; TGase-2 [Mus musculus, Homo sapiens]; tissue transglutaminase [Mus musculus, Homo sapiens]

Kwon, M.H.; Jung, S.H.; Kim, Y.M.; Ha, K.S. Simultaneous activity assay of two transglutaminase isozymes, blood coagulation factor XIII and transglutaminase 2, by use of fibrinogen arrays (2011), Anal. Chem., 83, 8718-8724.
Organisms: Cavia porcellus
Natural substrates and products: fibrinogen-bound gamma-glutamine + 5-(biotinamido)pentylamine -> fibrinogen N5-(biotinamido)pentyl-glutamine + NH3
Metals and ions: Ca2+ (optimum activity at 2 mM)
Activators (+): dithiothreitol (optimum activity at 10 mM)
Source tissue: liver
pH optimum: 6
pH range: 8.3-9.5 (transamidating activity of guinea pig TG2 was not significantly inhibited at pH 8.3 but minimal at pH 9.5)
Organic solvents: Triton X-100 (optimum activity at 0.01% (v/v))
Names used: TG2; transglutaminase 2

Yokoyama, K.; Utsumi, H.; Nakamura, T.; Ogaya, D.; Shimba, N.; Suzuki, E.; Taguchi, S. Screening for improved activity of a transglutaminase from Streptomyces mobaraensis created by a novel rational mutagenesis and random mutagenesis (2010), Appl. Microbiol. Biotechnol., 87, 2087-2096.
Organisms: Streptomyces mobaraensis, Streptomyces mobaraensis s-8112
Substrates and products: N-carbobenzoxy-L-glutaminylglycine + NH2OH -> hydroxamic acid + ? [Streptomyces mobaraensis, Streptomyces mobaraensis s-8112]
Metals and ions: Ca2+ (dependent on) [Streptomyces mobaraensis]
Activators (+): the enzyme is secreted as a pro-enzyme which is activated by the endoprotease TAMEP [Streptomyces mobaraensis]
Specific activity: 27.2 µmol/min/mg (wild type enzyme, at pH 6.0 and 37°C) [Streptomyces mobaraensis]; 27.4 µmol/min/mg (mutant enzyme N320D, at pH 6.0 and 37°C) [Streptomyces mobaraensis]; 28.5 µmol/min/mg (mutant enzyme Y42H, at pH 6.0 and 37°C) [Streptomyces mobaraensis]; 28.6 µmol/min/mg (mutant enzyme Y34F/D268N, at pH 6.0 and 37°C) [Streptomyces mobaraensis]; 28.7 µmol/min/mg (mutant enzyme N32D/E264D/N320T, at pH 6.0 and 37°C) [Streptomyces mobaraensis]; 28.9 µmol/min/mg (mutant enzyme N32D, at pH 6.0 and 37°C) [Streptomyces mobaraensis]; 29.1 µmol/min/mg (mutant enzyme V30D, at pH 6.0 and 37°C) [Streptomyces mobaraensis]; 29.7 µmol/min/mg (mutant enzyme A10S, at pH 6.0 and 37°C) [Streptomyces mobaraensis]; 29.8 µmol/min/mg (mutant enzyme M16T/G283S, at pH 6.0 and 37°C) [Streptomyces mobaraensis]; 30.1 µmol/min/mg (mutant enzyme Q74L, at pH 6.0 and 37°C) [Streptomyces mobaraensis]; 30.2 µmol/min/mg (mutant enzyme V6T, at pH 6.0 and 37°C) [Streptomyces mobaraensis]; 30.3 µmol/min/mg (mutant enzyme R238F, at pH 6.0 and 37°C) [Streptomyces mobaraensis]; 30.4 µmol/min/mg (mutant enzyme R26L, at pH 6.0 and 37°C) [Streptomyces mobaraensis]; 30.5 µmol/min/mg (mutant enzyme D14N, at pH 6.0 and 37°C) [Streptomyces mobaraensis]; 30.5 µmol/min/mg (mutant enzyme V30T, at pH 6.0 and 37°C) [Streptomyces mobaraensis]; 30.6 µmol/min/mg (mutant enzyme S303A, at pH 6.0 and 37°C) [Streptomyces mobaraensis]; 30.6 µmol/min/mg (mutant enzyme S303F, at pH 6.0 and 37°C) [Streptomyces mobaraensis]; 30.7 µmol/min/mg (mutant enzyme R238L, at pH 6.0 and 37°C) [Streptomyces mobaraensis]; 30.9 µmol/min/mg (mutant enzyme S284T, at pH 6.0 and 37°C) [Streptomyces mobaraensis]; 31.4 µmol/min/mg (mutant enzyme T77L, at pH 6.0 and 37°C) [Streptomyces mobaraensis]; 31.6 µmol/min/mg (mutant enzyme Y75H, at pH 6.0 and 37°C) [Streptomyces mobaraensis]; 32.1 µmol/min/mg (mutant enzyme S299L, at pH 6.0 and 37°C) [Streptomyces mobaraensis]; 32.3 µmol/min/mg (mutant enzyme E28D, at pH 6.0 and 37°C) [Streptomyces mobaraensis]; 32.3 µmol/min/mg (mutant enzyme P12S, at pH 6.0 and 37°C) [Streptomyces mobaraensis]; 32.4 µmol/min/mg (mutant enzyme D3L, at pH 6.0 and 37°C) [Streptomyces mobaraensis]; 32.4 µmol/min/mg (mutant enzyme S303T, at pH 6.0 and 37°C) [Streptomyces mobaraensis]; 32.7 µmol/min/mg (mutant enzyme E58D, at pH 6.0 and 37°C) [Streptomyces mobaraensis]; 33 µmol/min/mg (mutant enzyme H289Y, at pH 6.0 and 37°C) [Streptomyces mobaraensis]; 33.4 µmol/min/mg (mutant enzyme R5K, at pH 6.0 and 37°C) [Streptomyces mobaraensis]; 33.5 µmol/min/mg (mutant enzyme D3N, at pH 6.0 and 37°C) [Streptomyces mobaraensis]; 33.6 µmol/min/mg (mutant enzyme T77A, at pH 6.0 and 37°C) [Streptomyces mobaraensis]; 33.8 µmol/min/mg (mutant enzyme V30I, at pH 6.0 and 37°C) [Streptomyces mobaraensis]; 34.1 µmol/min/mg (mutant enzyme T77F, at pH 6.0 and 37°C) [Streptomyces mobaraensis]; 34.3 µmol/min/mg (mutant enzyme Y34F, at pH 6.0 and 37°C) [Streptomyces mobaraensis]; 34.4 µmol/min/mg (mutant enzyme Q74N, at pH 6.0 and 37°C) [Streptomyces mobaraensis]; 34.9 µmol/min/mg (mutant enzyme H289F, at pH 6.0 and 37°C) [Streptomyces mobaraensis]; 35.5 µmol/min/mg (mutant enzyme R26F, at pH 6.0 and 37°C) [Streptomyces mobaraensis]; 35.5 µmol/min/mg (mutant enzyme Y75A, at pH 6.0 and 37°C) [Streptomyces mobaraensis]; 35.8 µmol/min/mg (mutant enzyme D3F, at pH 6.0 and 37°C) [Streptomyces mobaraensis]; 35.9 µmol/min/mg (mutant enzyme W59F, at pH 6.0 and 37°C) [Streptomyces mobaraensis]; 36 µmol/min/mg (mutant enzyme V65I, at pH 6.0 and 37°C) [Streptomyces mobaraensis]; 36.6 µmol/min/mg (mutant enzyme T77S, at pH 6.0 and 37°C) [Streptomyces mobaraensis]; 37.4 µmol/min/mg (mutant enzyme Q74A, at pH 6.0 and 37°C) [Streptomyces mobaraensis]; 41.7 µmol/min/mg (mutant enzyme Y75F, at pH 6.0 and 37°C) [Streptomyces mobaraensis]; 42.5 µmol/min/mg (mutant enzyme M16T, at pH 6.0 and 37°C) [Streptomyces mobaraensis]; 42.9 µmol/min/mg (mutant enzyme S199A , at pH 6.0 and 37°C) [Streptomyces mobaraensis]
Variants: A10S (the mutant shows higher specific activity compared to the wild type enzyme) [Streptomyces mobaraensis]; D14N (the mutant shows higher specific activity compared to the wild type enzyme) [Streptomyces mobaraensis]; D3F (the mutant shows higher specific activity compared to the wild type enzyme) [Streptomyces mobaraensis]; D3L (the mutant shows higher specific activity compared to the wild type enzyme) [Streptomyces mobaraensis]; D3N (the mutant shows higher specific activity compared to the wild type enzyme) [Streptomyces mobaraensis]; E28D (the mutant shows higher specific activity compared to the wild type enzyme) [Streptomyces mobaraensis]; E58D (the mutant shows higher specific activity compared to the wild type enzyme) [Streptomyces mobaraensis]; H289F (the mutant shows higher specific activity compared to the wild type enzyme) [Streptomyces mobaraensis]; H289Y (the mutant shows higher specific activity compared to the wild type enzyme) [Streptomyces mobaraensis]; M16T (the mutant shows higher specific activity compared to the wild type enzyme) [Streptomyces mobaraensis]; M16T/G283S (the mutant shows higher specific activity compared to the wild type enzyme) [Streptomyces mobaraensis]; N320D (the mutant shows higher specific activity compared to the wild type enzyme) [Streptomyces mobaraensis]; N32D (the mutant shows higher specific activity compared to the wild type enzyme) [Streptomyces mobaraensis]; N32D/E264D/N320T (the mutant shows higher specific activity compared to the wild type enzyme) [Streptomyces mobaraensis]; P12S (the mutant shows higher specific activity compared to the wild type enzyme) [Streptomyces mobaraensis]; Q74A (the mutant shows higher specific activity compared to the wild type enzyme) [Streptomyces mobaraensis]; Q74L (the mutant shows higher specific activity compared to the wild type enzyme) [Streptomyces mobaraensis]; Q74N (the mutant shows higher specific activity compared to the wild type enzyme) [Streptomyces mobaraensis]; R238F (the mutant shows higher specific activity compared to the wild type enzyme) [Streptomyces mobaraensis]; R238L (the mutant shows higher specific activity compared to the wild type enzyme) [Streptomyces mobaraensis]; R26F (the mutant shows higher specific activity compared to the wild type enzyme) [Streptomyces mobaraensis]; R26L (the mutant shows higher specific activity compared to the wild type enzyme) [Streptomyces mobaraensis]; R5K (the mutant shows higher specific activity compared to the wild type enzyme) [Streptomyces mobaraensis]; S199A (the mutant shows higher specific activity compared to the wild type enzyme) [Streptomyces mobaraensis]; S284T (the mutant shows higher specific activity compared to the wild type enzyme) [Streptomyces mobaraensis]; S299L (the mutant shows higher specific activity compared to the wild type enzyme) [Streptomyces mobaraensis]; S303A (the mutant shows higher specific activity compared to the wild type enzyme) [Streptomyces mobaraensis]; S303F (the mutant shows higher specific activity compared to the wild type enzyme) [Streptomyces mobaraensis]; S303T (the mutant shows higher specific activity compared to the wild type enzyme) [Streptomyces mobaraensis]; T77A (the mutant shows higher specific activity compared to the wild type enzyme) [Streptomyces mobaraensis]; T77F (the mutant shows higher specific activity compared to the wild type enzyme) [Streptomyces mobaraensis]; T77L (the mutant shows higher specific activity compared to the wild type enzyme) [Streptomyces mobaraensis]; T77S (the mutant shows higher specific activity compared to the wild type enzyme) [Streptomyces mobaraensis]; V30D (the mutant shows higher specific activity compared to the wild type enzyme) [Streptomyces mobaraensis]; V30I (the mutant shows higher specific activity compared to the wild type enzyme) [Streptomyces mobaraensis]; V30T (the mutant shows higher specific activity compared to the wild type enzyme) [Streptomyces mobaraensis]; V65I (the mutant shows higher specific activity compared to the wild type enzyme) [Streptomyces mobaraensis]
Variants: V6T (the mutant shows higher specific activity compared to the wild type enzyme) [Streptomyces mobaraensis]; W59F (the mutant shows higher specific activity compared to the wild type enzyme) [Streptomyces mobaraensis]; Y34F (the mutant shows higher specific activity compared to the wild type enzyme) [Streptomyces mobaraensis]; Y34F/D268N (the mutant shows higher specific activity compared to the wild type enzyme) [Streptomyces mobaraensis]; Y42H (the mutant shows higher specific activity compared to the wild type enzyme) [Streptomyces mobaraensis]; Y75A (the mutant shows higher specific activity compared to the wild type enzyme) [Streptomyces mobaraensis]; Y75F (the mutant shows higher specific activity compared to the wild type enzyme) [Streptomyces mobaraensis]; Y75H (the mutant shows higher specific activity compared to the wild type enzyme) [Streptomyces mobaraensis]
Cloning: expressed in Corynebacterum glutamicum strain ATTC13869 [Streptomyces mobaraensis]
Purification: Resource S column chromatography and Sephadex G25 gel filtration [Streptomyces mobaraensis]
Names used: MTG [Streptomyces mobaraensis]; protein-glutamine gamma-glutamyltransferase [Streptomyces mobaraensis]; TGase [Streptomyces mobaraensis]